Zeaxanthin biosynthesis in Pantoea ananas (Erwinia uredovora)

Class: Carotenoid biosynthesis

Member: Beta-carotene hydroxylase, gene crtZ, UniProt P21688, EC 1.14.15.24
  all-trans-beta-carotene + 4 reduced [2Fe-2S]-[ferredoxin] + 2 O2 + 4 H(+) = all-trans-zeaxanthin + 4 oxidized [2Fe-2S]-[ferredoxin] + 2 H2O [RHEA:30331]
  Function: Catalyzes the hydroxylation reaction from beta-carotene to zeaxanthin.
